EC 5.4.99.19: 16S rRNA pseudouridine516 synthase (BRENDA)
Reaction: 16S rRNA uridine516 = 16S rRNA pseudouridine516
Class: Isomerases > Intramolecular transferases > Transferring other groups
Synonyms: 16S PSI516 synthase, 16S RNA pseudouridine 516 synthase, 16S RNA PSI516 synthase, PSI-synthase RsuA, RNA pseudouridine synthase RsuA, RsuA

Protein:
- rsuA (P0AA43); Escherichia coli [Sivaraman 2002, Wrzesinski 1995, Conrad 1999]

Natural substrates and products:
- 16S rRNA uridine516 -> 16S rRNA pseudouridine516 (in vitro, the enzyme does not modify free 16S rRNA. The preferred substrate is a 5'-terminal fragment of 16S rRNA complexed with 30S ribosomal proteins, suggesting that pseudouridylation occurs at an intermediate stage of 30S assembly in vivo); Escherichia coli [Wrzesinski 1995]

Substrates and products:
- 16S rRNA uridine516 -> 16S rRNA pseudouridine516 (the enzyme is specific for uridine516 in 16S rRNA. In vitro, the enzyme does not modify free 16S rRNA. The preferred substrate is a 5'-terminal fragment of 16S rRNA complexed with 30S ribosomal proteins); Escherichia coli [Wrzesinski 1995]

Function:
- malfunction (deletion of this gene results in the specific loss of pseudouridine516. No effect on the growth rate of rsuA MG1655 either in rich or minimal medium at either 24°C, 37°C, or 42°C); Escherichia coli [Conrad 1999]

Variants:
- D102N (mutation at a conserved aspartate inactivates in vivo production of Psi516); Escherichia coli [Conrad 1999]
- D102T (mutation at a conserved aspartate inactivates in vivo production of Psi516); Escherichia coli [Conrad 1999]

Subunits:
- x * 25836, calculated from sequence; Escherichia coli [Wrzesinski 1995]

Molecular weight:
- 25836 Da (x * 25836, calculated from sequence); Escherichia coli [Wrzesinski 1995]

pH optimum:
- 7.5 (assay at); Escherichia coli [Wrzesinski 1995]

Temperature optimum:
- 37 °C (assay at); Escherichia coli [Wrzesinski 1995]

Crystal structure:
- sitting drop vapor diffusion at 18°C, crystal structure of RsuA bound to uracil at 2.0 A resolution and to uridine 5'-monophosphate at 2.65 A resolution. RsuA consists of an N-terminal domain connected by an extended linker to the central and C-terminal domains. Uracil and UMP bind in a cleft between the central and C-terminal domains near the catalytic residue Asp102. The N-terminal domain shows structural similarity to the ribosomal protein S4. Despite only 15% amino acid identity, the other two domains are structurally similar to those of the tRNA-specific Psi-synthase TruA, including the position of the catalytic Asp; Escherichia coli [Sivaraman 2002]

Names used:
- 16S PSI516 synthase; Escherichia coli [Wrzesinski 1995]
- 16S RNA pseudouridine 516 synthase; Escherichia coli [Wrzesinski 1995]
- 16S RNA PSI516 synthase; Escherichia coli [Wrzesinski 1995]
- PSI-synthase RsuA; Escherichia coli [Sivaraman 2002]
- RNA pseudouridine synthase RsuA; Escherichia coli [Conrad 1999]
- RsuA; Escherichia coli [Sivaraman 2002, Conrad 1999]

References:
[Sivaraman 2002] Sivaraman, J.; Sauve, V.; Larocque, R.; Stura, E.A.; Schrag, J.D.; Cygler, M.; Matte, A. Structure of the 16S rRNA pseudouridine synthase RsuA bound to uracil and UMP (2002), Nat. Struct. Biol., 9, 353-358.
[Wrzesinski 1995] Wrzesinski, J.; Bakin, A.; Nurse, K.; Lane, B.G.; Ofengand, J. Purification, cloning, and properties of the 16S RNA pseudouridine 516 synthase from Escherichia coli (1995), Biochemistry, 34, 8904-8913.
[Conrad 1999] Conrad, J.; Niu, L.; Rudd, K.; Lane, B.G.; Ofengand, J. 16S ribosomal RNA pseudouridine synthase RsuA of Escherichia coli: deletion, mutation of the conserved Asp102 residue, and sequence comparison among all other pseudouridine synthases (1999), RNA, 5, 751-763.